Candidate Homo sapiens genes, from OCR of the figure and alias matching: MDM2, BAD, CASP9, MTOR, PTEN
Candidate Mus musculus genes, from OCR of the figure and alias matching: Mdm2, Bad, Casp9, Mtor, Pten

Caption: A, The cartoon represents the PI3K/AKT pathway. Upon activation of receptor tyrosine kinase (RTK), PI3K generates PI3Ps from PI at the inner leaflet of the plasma membrane. These PI3Ps binds the pleckstrin homology (PH) of AKT. In resting cells, AKT is in the cytosol in a closed conformation (PH-in). Upon binding the PI3Ps, the PH domain changes conformation, allowing AKT to be fully activated by phosphorylation on the threonine (Thr) 308 residue and the serine (Ser) 473 residue, resulting in the PH-out conformation. PTEN is the corresponding PI3 phosphatase which dephosphorylates PI3Ps. The red dot corresponds to the different AKT PH domain inhibitors that have been described to date: allosteric inhibitors which bind the PH-in conformation, sulfonamide based compounds which bind the PH domain within the PI3Ps binding pocket and compounds which inhibit AKT-TCL1 interaction at the hinge region.B, Fully activated AKT phosphorylates a wide variety of substrates, involved in apoptosis, translation and cell cycle, and cell survival.
Paper: Novel Inhibitors of AKT: Assessment of a Different Approach Targeting the Pleckstrin Homology Domain. E.J. Meuillet. Curr Med Chem. ;18(18):2727-2742. PMC4091980, F1
Pathway figure: Novel Inhibitors of AKT: Assessment of a Different Approach Targeting the Pleckstrin Homology Domain
